dimethylnonatriene synthase
EC 1.14.14.59
Class: Oxidoreductases > Acting on paired donors, with incorporation or reduction of molecular oxygen > With reduced flavin or flavoprotein as one donor, and incorporation of one atom of oxygen into the other donor
Systematic name: (3S,6E)-nerolidol,[reduced NADPH---hemoprotein reductase]:oxygen oxidoreductase
Also called: CYP82G1; CYP92C5; DMNT/TMTT homoterpene synthase

Reaction:
(3S,6E)-nerolidol + [reduced NADPH---hemoprotein reductase] + O2 = (3E)-4,8-dimethylnona-1,3,7-triene + [oxidized NADPH---hemoprotein reductase] + but-3-en-2-one + 2 H2O

Reactions in KEGG:
Nerolidol + [Reduced NADPH---hemoprotein reductase] + Oxygen <=> (3E)-4,8-Dimethylnona-1,3,7-triene + But-3-en-2-one + [Oxidized NADPH---hemoprotein reductase] + 2 H2O (R11949)

Substrates:
(3S,6E)-nerolidol; [reduced NADPH---hemoprotein reductase]; O2

Products:
(3E)-4,8-dimethylnona-1,3,7-triene; [oxidized NADPH---hemoprotein reductase]; but-3-en-2-one; H2O

Comment:
A cytochrome P-450 (heme-thiolate) protein isolated from the plants Arabidopsis thaliana (thale cress) and Zea mays (maize). It forms this C11 homoterpene in response to herbivore attack. In vitro the enzyme also converts (6E,10E)-geranyllinalool to (3E,7E)-4,8,12-trimethyltrideca-1,3,7,11-tetraene (see EC 1.14.14.58, trimethyltridecatetraene synthase).

Orthologs:
trimethyltridecatetraene/dimethylnonatriene synthase (CYP82G1, K17961): Arabidopsis CYP82G1
trimethyltridecatetraene/dimethylnonatriene synthase (CYP92C5, K22639)

History:
EC 1.14.14.59 created 2018

References:
Lee S et al. Herbivore-induced and floral homoterpene volatiles are biosynthesized by a single P450 enzyme (CYP82G1) in Arabidopsis. Proc Natl Acad Sci U S A 107:21205-10 (2010) PMID:21088219
Richter A et al. Characterization of Biosynthetic Pathways for the Production of the Volatile Homoterpenes DMNT and TMTT in Zea mays. Plant Cell 28:2651-2665 (2016) PMID:27662898
